Benzophenone
KEGG compound C06354
Also called: Diphenyl ketone

Properties
Formula: C13H10O
Exact mass: 182.0732
Mol weight: 182.22

Cross-references
CAS: 119-61-9
PubChem: 8590
ChEBI: 41308
PDB-CCD: BZQ[PDBj]
J-GLOBAL: J2.481C
